Reaction: 5-Dehydro-4-deoxy-D-glucarate <-> H2O + CO2 + 2,5-Dioxopentanoate (SABIO-RK)

Acinetobacter baylyi: 5-dehydro-4-deoxyglucarate dehydratase (EC 4.2.1.41), ACIAD0130 (Q6FFQ1). Source: New insights into the alternative D-glucarate degradation pathway (PMID 18364348).
  5-Dehydro-4-deoxy-D-glucarate => CO2 + 2,5-Dioxopentanoate + H2O; rate law Michaelis-Menten; recombinant; pH 7.5, 22 °C; kcat 3.9 ± 0.04 s^-1, kcat/Km(5-Dehydro-4-deoxy-D-glucarate) 1.92e+04 M^-1 s^-1, concentration(unknown compound) 0.001 mg/ml, Km(5-Dehydro-4-deoxy-D-glucarate) 0.000203 ± 6e-06 M